MNXR188948: reaction in the MetaNetX namespace

Reaction: UTP + D-Glucosamine 1-phosphate = UDP-glucosamine + diphosphate
Not balanced or not checked.
Compounds:
- UTP (MNXM1101474; chebi:46398), C9H11N2O15P3, charge -4, SMILES O=C1C=CN([C@@H]2O[C@H](COP(=O)([O-])OP(=O)([O-])OP(=O)([O-])[O-])[C@@H](O)[C@H]2O)C(=O)N1
- D-Glucosamine 1-phosphate (MNXM1364051; biggM:gam1p), C6H14NO8P, charge 0, SMILES [NH3+]C1C(OP(=O)([O-])O)OC(CO)C(O)C1O
- UDP-glucosamine (MNXM1104816; biggM:ugam)
- diphosphate (MNXM11; chebi:33019), HO7P2, charge -3, SMILES [H]OP(=O)([O-])OP(=O)([O-])[O-]

The same reaction in each source database:
- BiGG UAGDP2: Diphosphate + UDP-glucosamine = D-Glucosamine 1-phosphate + H+ + UTP C9H11N2O15P3
